Relations of Homo sapiens GJB3 in Comparative Toxicogenomics Database, through Pathway Commons
Gene-to-gene relations here were derived automatically, often by joining two papers through a shared chemical. They need not mean that one gene acts on the other.

GJB3 has its expression controlled by ESR2 [PMID 20404318]; PPARA [PMID 19710929].
GJB3 is affected by 17beta-estradiol [PMID 20404318]; 5-aza-2'-deoxycytidine [PMID 21095227]; Arsenic [PMID 25304211]; BKM120 [PMID 36139627]; CGP 52608 [PMID 28238834]; N-Nitrosopyrrolidine [PMID 32234424]; benzo[a]pyrene [PMID 27901495, 31255691, 32234424, 34283317]; cyclosporin A [PMID 27989131]; dibenzo[a,l]pyrene [PMID 31255691]; ethylparaben [PMID 37690743]; lead(0) [PMID 31636367]; permethrin [PMID 37047231]; pirinixic acid [PMID 19710929]; silicon dioxide [PMID 25895662]; sotorasib [PMID 36139627]; trametinib [PMID 36139627].
GJB3 is in a complex with RORA.